Organism: Homo sapiens
Source: CORUM
Cell line: skin fibroblasts (GMRSiP); HEK293T cells
Purification: anti tag coimmunoprecipitation
Reference: PMID 28760956

Subunits (2):
- XPC (XPC complex subunit, DNA damage recognition and repair factor): DNA repair protein complementing XP-C cells
- PARP1 (poly(ADP-ribose) polymerase 1): Poly [ADP-ribose] polymerase 1

Complex: PARP1-XPC complex
PARP1 forms a stable complex with XPC in the nucleoplasm before DNA damage and rapidly transfers it to the site of UV-induced DNA lesion. The PARP1-XPC complex facilitates the handover of XPC to the UV-lesion site in the presence of the UV-DDB ligase complex.
Functions: nucleus; regulation of DNA repair; regulation of nucleotide-excision repair
